Data on one enzyme class from the literature (BRENDA) (part 1 of 2)
Reaction: UDP-N-acetyl-D-glucosamine + beta-D-galactosyl-(1->4)-N-acetyl-D-glucosaminyl-R = UDP + N-acetyl-beta-D-glucosaminyl-(1->3)-beta-D-galactosyl-(1->4)-N-acetyl-D-glucosaminyl-R
Natural substrates and products in Homo sapiens: the enzyme together with N-acetyllactosamine synthase, EC 2.4.1.90, catalyzes formation of linear glycans containing alternating beta-3-O-substituted residues of D-galactose and beta-4-O-substituted residues of N-acetyl-D-glucosamine, structures are present among others in glycosphingolipids or H-II type, polyglycosylceramides and polyglycosylpeptides, e.g. erythroglycan [Zielenski 1983]; UDP-N-acetyl-D-glucosamine + beta-D-galactosyl-1,4-N-acetyl-D-glucosaminyl-R -> UDP + N-acetyl-beta-D-glucosaminyl-1,3-beta-D-galactosyl-1,4-N-acetyl-D-glucosaminyl-R (involved in the biosynthesis of blood group precursors, enzyme might control the biosynthesis of the linear carbohydrate chain by adding a N-acetylglucosaminyl residue to a Galbeta(1-4)GlcNAc-R structure present on oligosaccharides, glycosylceramides and glycoproteins) [Hosomi 1984]; biosynthesis of lacto-series core chains, enzyme is activated in association with oncogenesis in colonic epithelia [Holmes 1988]; UDP-N-acetyl-D-glucosamine + N-glycan -> ? (polylactosamine extension occurs on both beta1,2- and beta1,6-branches of complex N-type glycans) [McAuliffe 1999]; UDP-N-acetyl-D-glucosamine + poly-N-acetyllactosamine -> ? (poly-N-acetyllactosamine biosynthesis, polylactosamine extension occurs on both beta1,2- and beta1,6-branches of complex N-type glycans) [McAuliffe 1999]; UDP-N-acetyl-D-glucosamine + beta-D-galactosyl-1,4-N-acetyl-D-glucosaminyl-R -> UDP + N-acetyl-beta-D-glucosaminyl-1,3-beta-D-galactosyl-1,4-N-acetyl-D-glucosaminyl-R (enzyme is essential for the formation of poly-N-acetyllactosamines and the i-antigen, responsible for the formation of GlcNAcbeta(1-3)Galbeta(1-4)GlcNAc-R structure and poly-N-acetyllactosamine extension) [Sasaki 1997]; UDP-N-acetyl-D-glucosamine + poly-N-acetyllactosamine -> ? [Sasaki 1997]; UDP-N-acetyl-D-glucosamine + poly-N-acetyllactosamine -> ? (enzyme is capable of elongation of polylactosamine i-chains) [Salo 2002]; enzyme is in volved in biosynthesis of keratan sulfate, overview, enzyme is an anti-migration factor for a lung cancer cell line [Seko 2004]; UDP-N-acetyl-alpha-D-glucosamine + beta-D-galactosyl-(1->4)-N-acetyl-beta-D-glucosaminyl-R -> UDP + N-acetyl-beta-D-glucosaminyl-(1->3)-beta-D-galactosyl-(1->4)-N-acetyl-beta-D-glucosaminyl-R [Gao 2018]
Substrates and products in Homo sapiens: UDP-N-acetyl-D-glucosamine + beta-D-galactosyl-1,4-N-acetyl-D-glucosaminyl-R -> UDP + N-acetyl-beta-D-glucosaminyl-1,3-beta-D-galactosyl-1,4-N-acetyl-D-glucosaminyl-R [Zielenski 1983, Hosomi 1984, Salo 2002]; UDP-N-acetylglucosamine + lactose -> UDP + GlcNAcbeta(1-3)Galbeta(1-4)Glc (less physiological acceptor than N-acetyllactosamine) [Zielenski 1983]; UDP-N-acetylglucosamine + N-acetyllactosamine -> UDP + GlcNAcbeta(1-3)Galbeta(1-4)GlcNAc (more physiological acceptor than lactose) [Zielenski 1983]; no acceptors: melibiose, gentiobiose, galactose, glucose, N-acetylgalactosamine, N-acetylglucosamine [Hosomi 1984]; UDP-N-acetylglucosamine + lactose -> UDP + GlcNAcbeta(1-3)Galbeta(1-4)Glc (less effective acceptor than N-acetyllactosamine) [Hosomi 1984]; UDP-N-acetylglucosamine + N-acetyllactosamine -> UDP + GlcNAcbeta(1-3)Galbeta(1-4)GlcNAc (more effective acceptor than lactose) [Hosomi 1984]; transfer of GlcNAc occurs mainly to type 2 chain nonfucosylated structures, elongation of type 1 chain structure Lc4 is also detectable, no transfer to any fucosylated derivative of either type 1 or 2 chains, transfer of GlcNAc to a terminal Gal residue on a lacto-series core chain [Holmes 1988]; UDP-N-acetylglucosamine + lactoneotetraosylceramide -> ? (lactoneotetraosylceramide from bovine erythrocytes, higher rate than with lactonorhexaosylceramide, efficiency decreases with growing acceptor chain length) [Holmes 1988]; UDP-N-acetylglucosamine + lactonorhexaosylceramide -> ? (lactonorhexaosylceramide from bovine erythrocytes, lower rate than with lactoneotetraosylceramide, efficiency decreases with growing acceptor chain length) [Holmes 1988]; UDP-N-acetylglucosamine + lactosylceramide -> ? (lactosylceramide from human erythrocytes) [Holmes 1988]; UDP-N-acetylglucosamine + lactotetraosylceramide -> ? (lactotetraosylceramide from human meconium, poor substrate) [Holmes 1988]; UDP-N-acetyl-D-glucosamine + Galbeta(1-4)GlcNAcbeta(1-6)(Galbeta(1-4)GlcNAcbeta(1-2))Manalpha(1-6)Manbeta-octyl -> ? (regioselectivity of enzyme, favored site of GlcNAc addition is the lower beta1,2-branch over the beta1,6-branch by a 3:1 ratio resulting in a mixture of heptasaccharides) [McAuliffe 1999]; UDP-N-acetyl-D-glucosamine + Galbeta(1-4)GlcNAcbeta-p-nitrophenol -> UDP + GlcNAcbeta(1-3)Galbeta(1-4)GlcNAcbeta-p-nitrophenol [McAuliffe 1999]; no acceptor: Galbeta(1-3)GlcNAcbeta(1-3)Galbeta(1-4)Glc [Sasaki 1997]; UDP-N-acetyl-D-glucosamine + beta-D-galactosyl-1,4-N-acetyl-D-glucosaminyl-R -> UDP + N-acetyl-beta-D-glucosaminyl-1,3-beta-D-galactosyl-1,4-N-acetyl-D-glucosaminyl-R (iGnT has a unique characteristic in binding to acceptor substrates, preferentially adding poly-N-acetyllactosamine to membrane glycoproteins) [Sasaki 1997]
Substrates and products in Homo sapiens: UDP-N-acetyl-D-glucosamine + Galbeta(1-4)GlcNAcbeta(1-3)Galbeta(1-4)Glc -> UDP + GlcNAcbeta(1-3)Galbeta(1-4)GlcNAcbeta(1-3)Galbeta(1-4)Glc [Sasaki 1997]; UDP-N-acetylglucosamine + asialo-alpha1-acid glycoprotein -> UDP + N-acetylglucosaminylated asialo-alpha1-acid glycoprotein [Sasaki 1997]; UDP-N-acetyl-D-glucosamine + GalNAcbeta(1-4)GlcNAcbeta(1-3)Galbeta(1-4)Glc -> UDP + GlcNAcbeta(1-3)GalNAcbeta(1-4)GlcNAcbeta(1-3)Galbeta(1-4)Glc (product: mixture of the pentasaccharide product, 27 mol%, and the unreacted tetrasaccharide, 73 mol%) [Salo 2002]; UDP-N-acetyl-D-glucosamine + GalNAcbeta(1-4)GlcNAcbeta(1-3)Galbeta1-OMe -> UDP + GlcNAcbeta(1-3)GalNAcbeta(1-4)GlcNAcbeta(1-3)Galbeta1-OMe [Salo 2002]; UDP-N-acetyl-D-glucosamine + GalNAcbeta(1-4)GlcNAcbeta1-OMe -> UDP + GlcNAcbeta(1-3)GalNAcbeta(1-4)GlcNAcbeta1-OMe [Salo 2002]; UDP-N-acetyl-D-glucosamine + GalNAcbeta(1-4)GlcNAcbeta1-OR -> UDP + GlcNAcbeta(1-3)GalNAcbeta(1-4)GlcNAcbeta1-OR (i.e. N,N’-diacetyllactosediamine-OR; product: only 12.5% of the substrate is converted into the product, which is unusually resistant towards jackbean beta-N-acetylhexosaminidase) [Salo 2002]; substrate specificity, enzyme acts efficiently on keratan sulfate-related glycans, while lacto-N-tetraose and lacto-N-neo-tetraose are poor substrates, overview, product analysis [Seko 2004]; UDP-N-acetyl-D-glucosamine + Galbeta1,4(SO3-,6)-GlcNAcbeta1,3(SO3-,6)-Galbeta1,4(SO3-,6)-GlcNAc -> UDP + GlcNAcbeta1,3-Galbeta1,4(SO3-,6)-GlcNAcbeta1,3(SO3-,6)-Galbeta1,4(SO3-,6)-GlcNAc (i.e. L2L4, 72% activity compared to L2L2) [Seko 2004]; UDP-N-acetyl-D-glucosamine + Galbeta1,4(SO3-,6)-GlcNAcbeta1,3-Galbeta1,4(SO3-,6)-GlcNAc -> UDP + GlcNAcbeta1,3-Galbeta1,4(SO3-,6)GlcNAcbeta1,3-Galbeta1,4(SO3-,6)-GlcNAc (i.e. L2L2, a 6-O-sulfated keratan sulfate, best substrate) [Seko 2004]; UDP-N-acetyl-D-glucosamine + Galbeta1,4(SO3-,6)-GlcNAcbeta1,3-Galbeta1,4(SO3-,6)-GlcNAc -> UDP + GlcNAcbeta1,3-Galbeta1,4(SO3-,6)GlcNAcbeta1,3Galbeta1,4(SO3-,6)-GlcNAc (i.e. L2L2, a 6-O-sulfated keratan sulfate, best substrate) [Seko 2004]; UDP-N-acetyl-D-glucosamine + beta-D-galactosyl-1,4-N-acetyl-D-glucosaminyl-R -> UDP + N-acetyl-beta-D-glucosaminyl-1,3-beta-D-galactosyl-1,4-N-acetyl-D-glucosaminyl-R (B3GNT1 displays an in vitro preference for the GlcNAcbeta1->2Man branch) [Lee 2009]; UDP-N-acetyl-D-glucosamine + poly-N-acetyllactosamine -> UDP + GlcNAcbeta(1-3)Galbeta(1-4)GlcNAc (poly-N-acetyllactosamine is biosynthesized by the alternating addition of N-acetyl-D-glucosamine by UDP-GlcNAc:betaGal beta-1,3-N-acetylglucosaminyltransferase and Gal by UDP-Gal:betaGlcNAc beta-1,4-galactosyltransferase) [Lee 2009]
Substrates and products in Homo sapiens: UDP-N-acetylglucosamine + N-acetyllactosamine -> UDP + GlcNAcbeta(1-3)Galbeta(1-4)GlcNAc [Bao 2009]
Metals and ions in Homo sapiens: Mn2+ (requirement) [Zielenski 1983]; Mn2+ (essential for activity, neither Mg2+ nor Ca2+ can substitute for Mn2+) [Hosomi 1984]; not activated by Mg2+ or Ca2+ [Hosomi 1984]; Mn2+ (strict requirement) [Holmes 1988]; Ca2+ (about one third of the activity compared to Mn2+, recombinant enzyme) [Seko 2004]; Mg2+ (about one third of the activity compared to Mn2+, recombinant enzyme) [Seko 2004]; Mn2+ (required for activity, recombinant enzyme) [Seko 2004]
Activators (+) in Homo sapiens: ATP (omitting ATP from reaction mixture decreases activity by 87%) [Hosomi 1984]; not activated by Triton X-100 [Hosomi 1984]; CHAPSO (activates solubilized enzyme) [Holmes 1988]; deoxycholate (activates solubilized enzyme) [Holmes 1988]; G-3634-A (activates solubilized enzyme) [Holmes 1988]; CDPcholine stimulates by protecting UDP-GlcNAc from hydrolysis by endogenous enzymes [Holmes 1988]; Triton CF-54 (activates solubilized enzyme, activity is optimal when assayed in the presence of a final concentration of 0.3%) [Holmes 1988]; Triton X-100 (activates solubilized enzyme) [Holmes 1988]
Inhibitors (-) in Homo sapiens: EDTA (10 mM, complete inhibition) [Holmes 1988]; EDTA (slightly, 12% inhibition at 10 mM) [Seko 2004]
KM in Homo sapiens: 0.133 mM for UDP-N-acetyl-D-glucosamine (lactose as acceptor) [Hosomi 1984]; 7 mM for N-acetyllactosamine [Hosomi 1984]; 29.8 mM for lactose [Hosomi 1984]; 0.17 mM for UDP-N-acetyl-D-glucosamine (lactosylceramide as acceptor) [Holmes 1988]; 0.19 mM for lactoneotetraosylceramide [Holmes 1988]; 0.19 mM for lactonorhexaosylceramide [Holmes 1988]; 0.36 mM for Galbeta1,4(SO3-,6)-GlcNAcbeta1,3-Galbeta1,4(SO3-,6)-GlcNAc (recombinant enzyme, pH 7.2, 37°C) [Seko 2004]
Function in Homo sapiens: physiological function (beta3GnT1 is required for laminin-binding glycan synthesis through formation of a complex with LARGE, thus regulating the function of LARGE) [Bao 2009]; physiological function (in the 176 non-small cell lung cancer (NSCLC) cases, a high B3GNT3 expression level is positively correlated with lymph node metastasis and advanced TNM (tumor, node, metastasis) stage. Kaplan-Meier analysis indicates that patients with high B3GNT3 expression have significantly lower disease-free survival and overall survival than those with low B3GNT3 expression. B3GNT3 expression is an independent prognostic factor) [Gao 2018]
Expression in Homo sapiens: down-regulated (the decrease of laminin-binding glycans and consequent increased cell migration are associated with the decreased expression of beta3-N-acetylglucosaminyltransferase-1) [Bao 2009]; up-regulated (forced expression of beta3GnT1 in aggressive cancer cells restores the laminin-binding glycans and decreased tumor formation) [Bao 2009]
Localisation in Homo sapiens: soluble [Hosomi 1984, McAuliffe 1999]; membrane (membrane-bound) [Holmes 1988]; Golgi apparatus (stem region and large catalytic domain reside presumably in the Golgi lumen) [Sasaki 1997]; membrane (type II membrane protein topology, longest transmembrane domain among glycosyltransferases cloned so far) [Sasaki 1997]; Golgi apparatus (B3GNT1 and B4GALT1 colocalize and interact with each other in the trans-Golgi) [Lee 2009]
Source tissue in Homo sapiens: serum [Zielenski 1983, Salo 2002]; serum (normal blood group 0 serum) [Hosomi 1984]; enzyme is undetectable in normal colonic epithelial cells, but is greatly enhanced both during fetal development and in colonic adenocarcinomas [Holmes 1988]; SW-403 cell (colonic adenocarcinoma cell line) [Holmes 1988]; brain (highly expressed in fetal and adult brain) [Sasaki 1997]; kidney (highly expressed in fetal kidney) [Sasaki 1997]; enzyme is expressed ubiquitously in various adult tissues [Sasaki 1997]; SW-1116 cell (colonic carcinoma cell line) [Sasaki 1997]; WM-266-4 cell (human melanoma cell line) [Sasaki 1997]; HeLa cell [Lee 2009]; DU-145 cell [Bao 2009]; LNCaP cell [Bao 2009]; MCF-7 cell [Bao 2009]; MDA-MB-231 cell [Bao 2009]; MDA-MB-435 cell [Bao 2009]; PC-3 cell [Bao 2009]; PC-3H cell [Bao 2009]; non-small cell lung cancer cell (NSCLC, quantitative real-time PCR enzyme expression analysis) [Gao 2018]
Post-translational modification in Homo sapiens: glycoprotein (2 potential N-glycosylation sites) [Sasaki 1997]
Subunits in Homo sapiens: x * 47125, calculated from the amino acid sequence, mature N-glycosylated iGnT: may be approximately 53 kDa [Sasaki 1997]
Molecular weight in Homo sapiens: 47125 Da (x * 47125, calculated from the amino acid sequence, mature N-glycosylated iGnT: may be approximately 53 kDa) [Sasaki 1997]
pH optimum in Homo sapiens: 6.8-7.8 (broad) [Zielenski 1983]; 5.8-7.5 (broad) [Holmes 1988]; 7-7.2 (highest activity, with Hepes buffer) [Holmes 1988]; 6.5-7 [Seko 2004]
Temperature optimum in Homo sapiens: 37 °C (assay at) [Zielenski 1983, Hosomi 1984, Holmes 1988, McAuliffe 1999, Sasaki 1997, Seko 2004]
Cloning in Homo sapiens: plasmid cDNA encoding the catalytic domain of i-GlcNAcT, amino acids 53-415, is expressed in COS-1 cells [McAuliffe 1999]; human ortholog to mouse enzyme beta3GnT7 has the chromosomal locus 2q37.1 [Kataoka 2002]; cDNA from melanoma and colonic cancer cells is cloned and overexpressed in human Burkitt lymphoma Namalwa KJM-1 cells overexpressing the i-antigen, nucleotide and amino acid sequence of the 415-amino acids protein, cDNA fragment encoding the stem region plus putative catalytic domain of iGnT fused to protein A is expressed in COS-1 cells [Sasaki 1997]; expression in COS-7 cells, localization in membranes [Seko 2004]; gene B3GNT3, real-time PCR enzyme expression analysis [Gao 2018]
Application in Homo sapiens: diagnostics (high expression of B3GNT3 is associated with unfavourable disease-free survival and overall survival in NSCLC patients, suggesting that B3GNT3 might be a potential prognostic biomarker for non-small cell lung cancer (NSCLC). B3GNT3 expression is an independent prognostic factor) [Gao 2018]
Natural substrates and products in Rattus norvegicus: UDP-N-acetyl-D-glucosamine + beta-D-galactosyl-1,4-N-acetyl-D-glucosaminyl-R -> UDP + N-acetyl-beta-D-glucosaminyl-1,3-beta-D-galactosyl-1,4-N-acetyl-D-glucosaminyl-R (might function in the biosynthesis of cell surface polylactosaminoglycans on Novikoff cells and blood group i antigenic structures, enzyme controls the synthesis of linear chain types by adding a N-acetylglucosaminyl residue to a Galbeta(1-4)GlcNAc-R primer structure present on glycoprotein or glycolipid yielding a GlcNAcbeta(1-3)Galbeta(1-4)GlcNAc-R sequence) [Van den Eijnden 1983]; UDP-N-acetyl-D-glucosamine + beta-D-galactosyl-1,4-N-acetyl-D-glucosaminyl-R -> UDP + N-acetyl-beta-D-glucosaminyl-1,3-beta-D-galactosyl-1,4-N-acetyl-D-glucosaminyl-R (enzyme functions in both the initiation and elongation of linear i-active polylactosaminoglycan chains of N-glycoproteins and possibly other glycoconjugates) [van den Eijnden 1988]; UDP-N-acetyl-D-glucosamine + poly-N-acetyllactosamine -> ? [van den Eijnden 1988]; UDP-N-acetyl-D-glucosamine + poly-N-acetyllactosamine -> ? (biosynthesis of poly-N-acetyllactosamine chains on N-linked oligosaccharides, catalyzes a rate-limiting reaction in the expression of poly-N-acetyllactosamine chains, especially in pheochromocytoma cells) [Fukuzumi 2001]
Substrates and products in Rattus norvegicus: UDP-N-acetyl-D-glucosamine + beta-D-galactosyl-1,4-N-acetyl-D-glucosaminyl-R -> UDP + N-acetyl-beta-D-glucosaminyl-1,3-beta-D-galactosyl-1,4-N-acetyl-D-glucosaminyl-R (acts on beta-galactosyl-1,4-N-acetylglucosaminyl termini on asialo-alpha1-acid glycoproteins and other glycoproteins and oligosaccharides, GlcNAc residues are introduced to position C-3 of the terminal galactose of the glycoprotein) [Van den Eijnden 1983]; UDP-N-acetylglucosamine + asialo-alpha1-acid glycoprotein -> UDP + N-acetylglucosaminylated asialo-alpha1-acid glycoprotein (GlcNAc residues are introduced to position C-3 of the terminal galactose of the glycoprotein, relative high activity towards asialo-alpha1-acid glycoprotein in Novikoff ascites tumor cells) [Van den Eijnden 1983]; UDP-N-acetylglucosamine + porcine submaxillary asialo-afuco-mucin -> UDP + N-acetylglucosaminylated porcine submaxillary asialo-afuco-mucin (poor acceptor, Galbeta(1-3)GalNAc as terminal acceptor structure) [Van den Eijnden 1983]; asialo-serum glycoproteins are much more effective than O-glycoproteins as acceptors, overview over oligosaccharide substrates [van den Eijnden 1988]; UDP-N-acetyl-alpha-D-glucosamine + Galbeta(1->4)GlcNAcbeta(1->3)Galbeta(1->4)GlcNAc -> UDP + GlcNAcbeta(1->3)Galbeta(1->4)GlcNAcbeta(1->3)Galbeta(1->4)GlcNAc [van den Eijnden 1988]; UDP-N-acetyl-D-glucosamine + beta-D-galactosyl-1,4-N-acetyl-D-glucosaminyl-R -> UDP + N-acetyl-beta-D-glucosaminyl-1,3-beta-D-galactosyl-1,4-N-acetyl-D-glucosaminyl-R (highly specific for acceptor oligosaccharides and glycoproteins carrying a terminal Galbeta(1-4)GlcNAcbeta1-R unit, catalyzes the formation of GlcNAcbeta(1-3)Galbeta(1-4)GlcNAcbeta-R sequence, Galbeta(1-4)GlcNAcbeta(1-2)(Galbeta(1-4)GlcNAcbeta(1-6))Man pentasaccharide in the acceptor structure is a requirement for optimal activity, branch specificity, branches of this pentasaccharide structure, when contained in tri- and tetraantennary oligosaccharides, are highly preferred over other branches for attachment of the 1st and 2nd mol of GlcNAc into the acceptor molecule, enzyme also shows activity towards oligosaccharides related to blood group I- and i-active polylactosaminoglycans) [van den Eijnden 1988]; UDP-N-acetylglucosamine + asialo-alpha1-acid glycoprotein -> UDP + N-acetylglucosaminylated asialo-alpha1-acid glycoprotein (much more effective than asialo-transferrin and asialo-fetuin, asialo-alpha1-acid glycoprotein from human plasma Cohn fraction V, transfer of GlcNAc to a terminal Gal in a beta1,3-linkage) [van den Eijnden 1988]
Substrates and products in Rattus norvegicus: UDP-N-acetylglucosamine + asialo-fetuin -> UDP + N-acetylglucosaminylated asialo-fetuin (much less effective than asialo-alpha1-acid glycoprotein, transfer of GlcNAc to a terminal Gal in a beta1,3-linkage) [van den Eijnden 1988]; UDP-N-acetylglucosamine + asialo-transferrin -> UDP + N-acetylglucosaminylated asialo-transferrin (much less effective than asialo-alpha1-acid glycoprotein, transfer of GlcNAc to a terminal Gal in a beta1,3-linkage) [van den Eijnden 1988]; UDP-N-acetylglucosamine + lactose -> UDP + GlcNAcbeta(1-3)Galbeta(1-4)Glc (70% of activity with N-acetyllactosamine) [van den Eijnden 1988]; UDP-N-acetylglucosamine + N-acetyllactosamine -> UDP + GlcNAcbeta(1-3)Galbeta(1-4)GlcNAc (more effective acceptor than lactose) [van den Eijnden 1988]; UDP-N-acetylglucosamine + porcine submaxillary asialo-afuco-mucin -> UDP + N-acetylglucosaminylated porcine submaxillary asialo-afuco-mucin (very poor substrate) [van den Eijnden 1988]; UDP-N-acetyl-D-glucosamine + Galbeta(1-4)GlcNAcbeta(1-4)GlcNAc-2-aminopyridine -> UDP + GlcNAcbeta(1-3)Galbeta(1-4)GlcNAcbeta(1-4)GlcNAc-2-aminopyridine [Fukuzumi 2001]
Metals and ions in Rattus norvegicus: Cd2+ (CdCl2 slightly stimulates) [Van den Eijnden 1983]; Mg2+ (MgCl2 slightly stimulates) [Van den Eijnden 1983]; Mn2+ (MnCl2: 10-25 mM for optimal activity required) [Van den Eijnden 1983]; Mn2+ (MnCl2 stimulates 2.5fold, optimal concentration: 20 mM) [van den Eijnden 1988]; absolute requirement for divalent cations, not stimulated by Mg2+ [van den Eijnden 1988]
Inhibitors (-) in Rattus norvegicus: CaCl2 [Van den Eijnden 1983]; EDTA [Van den Eijnden 1983]; ZnCl2 [Van den Eijnden 1983]; CaCl2 (weak) [van den Eijnden 1988]; CdCl2 [van den Eijnden 1988]; EDTA (strong) [van den Eijnden 1988]; FeCl2 [van den Eijnden 1988]; NiCl2 [van den Eijnden 1988]; ZnCl2 (strong) [van den Eijnden 1988]; nerve growth factor stimulated PC-12 cells with reduced GnT-i activity compared to unstimulated cells, no effect in PC-12D cells [Fukuzumi 2001]
KM in Rattus norvegicus: 0.6 mM for asialo-alpha1-acid glycoprotein [van den Eijnden 1988]; 1 mM for Galbeta(1->4)GlcNAcbeta(1->3)Galbeta(1->4)GlcNAc [van den Eijnden 1988]; 2.2 mM for N-acetyllactosamine [van den Eijnden 1988]; 5.2 mM for lactose [van den Eijnden 1988]; 0.44 mM for Galbeta(1-4)GlcNAcbeta(1-4)GlcNAc-2-aminopyridine (PC-12 cells) [Fukuzumi 2001]; 0.9 mM for Galbeta(1-4)GlcNAcbeta(1-4)GlcNAc-2-aminopyridine (PC-12D cells) [Fukuzumi 2001]; 8 mM for UDP-N-acetyl-D-glucosamine (PC-12 and PC-12D cells) [Fukuzumi 2001]
Specific activity in Rattus norvegicus: 0.00153 µmol/min/mg [van den Eijnden 1988]
Source tissue in Rattus norvegicus: Novikoff ascites tumor cell (strain N1S1-67) [Van den Eijnden 1983, van den Eijnden 1988]; PC-12 cell (pheochromacytoma cells, nerve growth factor stimulated cells with reduced GnT-i activity compared to unstimulated cells) [Fukuzumi 2001]; PC-12D cell (new subline of pheochromacytoma cells PC-12, low GnT-i activity) [Fukuzumi 2001]
Post-translational modification in Rattus norvegicus: glycoprotein [van den Eijnden 1988]
pH optimum in Rattus norvegicus: 6.5-8 [Van den Eijnden 1983]; 6.8-7.2 (asialo-alpha1-acid glycoprotein as acceptor) [van den Eijnden 1988]
Temperature optimum in Rattus norvegicus: 37 °C (assay at) [Van den Eijnden 1983, van den Eijnden 1988, Fukuzumi 2001]
Storage in Rattus norvegicus: 0-4°C, lyophilized enzyme form, over 6 months, stable [van den Eijnden 1988]
Purification in Rattus norvegicus: partial, 178fold, from Novikoff tumor cell ascites fluid [van den Eijnden 1988]
Natural substrates and products in Bos taurus: UDP-N-acetyl-D-glucosamine + glycolipid -> ? (physiological acceptors: N-glycans, O-glycans, glycolipids and keratan sulfates) [Kawashima 1993]; UDP-N-acetyl-D-glucosamine + keratan sulfate -> ? (physiological acceptors: N-glycans, O-glycans, glycolipids and keratan sulfates) [Kawashima 1993]; UDP-N-acetyl-D-glucosamine + N-glycan -> ? (physiological acceptors: N-glycans, O-glycans, glycolipids and keratan sulfates) [Kawashima 1993]; UDP-N-acetyl-D-glucosamine + O-glycan -> ? (physiological acceptors: N-glycans, O-glycans, glycolipids and keratan sulfates) [Kawashima 1993]; UDP-N-acetyl-D-glucosamine + poly-N-acetyllactosamine -> ? (involved in the initiation and extension of poly-N-acetyllactosamine biosynthesis, may act as a key enzyme) [Kawashima 1993]
Substrates and products in Bos taurus: terminal Galbeta(1-4)Glc(NAc) sequences, i.e. type II chains, are preferred substrates, no substrates: terminal Galbeta(1-3)GlcNAc sequences, i.e. type I chains, Lewis X trisaccharides, i.e. Galbeta(1-4)(Fucalpha(1-3))GlcNAc, monosaccharides, e.g. galactose, asialo-bovine submaxillary mucin that contains GalNAcalpha1-Ser/Thr and Galbeta(1-3)GalNAcalpha1-Ser/Thr [Kawashima 1993]; UDP-N-acetyl-D-glucosamine + Galbeta(1-4)GlcNAcbeta(1-3)Galbeta(1-4)Glc -> UDP + GlcNAcbeta(1-3)Galbeta(1-4)GlcNAcbeta(1-3)Galbeta(1-4)Glc (i.e. lacto-N-neotetraose, 117% of activity with N-acetyllactosamine) [Kawashima 1993]; UDP-N-acetylglucosamine + asialo-alpha1-acid glycoprotein -> UDP + N-acetylglucosaminylated asialo-alpha1-acid glycoprotein (best acceptor among the glycoproteins that contain Galbeta(1-4)GlcNAc) [Kawashima 1993]; UDP-N-acetylglucosamine + lactose -> UDP + GlcNAcbeta(1-3)Galbeta(1-4)Glc (transfer of one GlcNAc to position C-3 of the terminal Gal residue of lactose or N-acetyllactosamine in the beta linkage, 51% of activity with N-acetyllactosamine) [Kawashima 1993]; UDP-N-acetylglucosamine + N-acetyllactosamine -> UDP + GlcNAcbeta(1-3)Galbeta(1-4)GlcNAc (transfer of one GlcNAc to position C-3 of the terminal Gal residue of lactose or N-acetyllactosamine in the beta linkage) [Kawashima 1993]
Metals and ions in Bos taurus: Co2+ (slightly stimulates, 12.8% as effective as Mn2+ at 10 mM) [Kawashima 1993]; Mn2+ (strict requirement) [Kawashima 1993]; Mn2+ (optimum concentration: 2-15 mM, cooperative activating effects by combination of Mn2+ at a low concentration and Mg2+ or Ca2+) [Kawashima 1993]; enzyme possesses 2 distinct metal binding sites, not activated by Ca2+, Mg2+, Zn2+, Fe2+, Cu2+, Ni2+, K+, Na+ [Kawashima 1993]
Inhibitors (-) in Bos taurus: 2-mercaptoethanol [Kawashima 1993]; 4-Thiouridine diphosphate (inhibits in a concentration-dependent manner) [Kawashima 1993]; CH3CN [Kawashima 1993]; N-acetyllactosamine (strong product inhibition) [Kawashima 1993]; SDS [Kawashima 1993]; UDP (1 mM, 70% inhibition) [Kawashima 1993]
KM in Bos taurus: 0.129 mM for UDP-N-acetyl-D-glucosamine [Kawashima 1993]; 18.2 mM for lactose [Kawashima 1993]; 19.6 mM for N-acetyllactosamine [Kawashima 1993]
Specific activity in Bos taurus: 0.118 µmol/min/mg [Kawashima 1993]
Source tissue in Bos taurus: serum (newborn calf serum) [Kawashima 1993]
Post-translational modification in Bos taurus: glycoprotein [Kawashima 1993]
Subunits in Bos taurus: monomer (1 * 70000, SDS-PAGE) [Kawashima 1993]
Molecular weight in Bos taurus: 70000 Da (1 * 70000, SDS-PAGE) [Kawashima 1993]; 90000 Da (gel filtration) [Kawashima 1993]
pH optimum in Bos taurus: 7 (broad pH-optimum around pH 7) [Kawashima 1993]
pH range in Bos taurus: 6-7.5 (substantial reaction in the range, 65% of activity at pH 7) [Kawashima 1993]
Temperature optimum in Bos taurus: 37 °C (assay at) [Kawashima 1993]; 42 °C (112% of activity compared with that at 37°C) [Kawashima 1993]
Thermal stability in Bos taurus: 4 °C (4% of activity compared with that at 37°C) [Kawashima 1993]; 12 °C (9% of activity compared with that at 37°C) [Kawashima 1993]; 20 °C (28% of activity compared with that at 37°C) [Kawashima 1993]; 30 °C (63% of activity compared with that at 37°C) [Kawashima 1993]; 42 °C (112% of activity compared with that at 37°C) [Kawashima 1993]; 45 °C (88% of activity compared with that at 37°C) [Kawashima 1993]; 50 °C (10% of activity compared with that at 37°C) [Kawashima 1993]; 55 °C (2% of activity compared with that at 37°C) [Kawashima 1993]
Storage in Bos taurus: 4°C, purified enzyme, at least 2 weeks, stable [Kawashima 1993]
Purification in Bos taurus: 125000fold [Kawashima 1993]

Enzyme: EC 2.4.1.149: N-acetyllactosaminide beta-1,3-N-acetylglucosaminyltransferase.
Class: Transferases > Glycosyltransferases > Hexosyltransferases
Synonyms: acetylglucosaminyltransferase, uridine diphosphoacetylglucosamine-acetyllactosaminide beta1-->3-, B3gnt1, beta-1,3-N-acetylglucosaminyltransferase 1, beta1,3-N-acetylglucosaminyltransferase, beta1,3-N-acetylglucosaminyltransferase-7, beta1-3 N-acetylglucosaminyltransferase-1, beta3-N-acetylglucosaminyltransferase 1, beta3GlcNAcT, beta3Gn-T7, beta3GnT1, beta3GnT7, Galbeta1-->4GlcNAc-R beta1-->3 N-acetylglucosaminyltransferase, GnT-I, i-GlcNAc transferase, i-GlcNAcT, IGnT, JHP1032, N-acetyllactosamine beta(1-3)N-acetylglucosaminyltransferase, poly-N-acetyllactosamine extension enzyme, UDP-GlcNAc:betaGal beta-1,3-N-acetylglucosaminyltransferase 1, UDP-GlcNAc:Galbeta1-->4GlcNAcbeta-Rbeta1-->3-N-acetylglucosaminyltransferase, UDP-GlcNAc:Galbeta1-4Glc(NAc) beta-1,3-N-acetylglucosaminyltransferase, UDP-GlcNAc:GalR, beta-D-3-N-acetylglucosaminyltransferase, uridine diphosphoacetylglucosamine-acetyllactosaminide beta1-->3-acetylglucosaminyltransferase
MetaCyc pathways: i antigen and I antigen biosynthesis; neolacto-series glycosphingolipids biosynthesis; terminal O-glycans residues modification (via type 2 precursor disaccharide)
KEGG pathways: Glycosphingolipid biosynthesis - lacto and neolacto series
Protein in Homo sapiens: studied in [Zielenski 1983, Hosomi 1984, Holmes 1988, McAuliffe 1999, Salo 2002, Seko 2004, Lee 2009, Bao 2009]; B3GNT7 (Q8NFL0) [Kataoka 2002]; B4GAT1 (O43505) [Sasaki 1997]; B3GNT3 (Q9Y2A9) [Gao 2018]
Names used in Homo sapiens: beta1,3-N-acetylglucosaminyltransferase-7 [Seko 2004]; beta3Gn-T7 [Seko 2004]; B3gnt1 [Lee 2009]; beta-1,3-N-acetylglucosaminyltransferase 1 [Lee 2009]; UDP-GlcNAc:betaGal beta-1,3-N-acetylglucosaminyltransferase 1 [Lee 2009]; beta3-N-acetylglucosaminyltransferase 1 [Bao 2009]; beta3GnT1 [Bao 2009]; B3GNT3 [Gao 2018]; beta-1,3-N-acetylglucosaminyltransferase-3 [Gao 2018]
Protein in Rattus norvegicus: Sprague Dawley rats [Van den Eijnden 1983, van den Eijnden 1988]; studied in [Fukuzumi 2001]
Protein in Bos taurus: newborn calf [Kawashima 1993]

References:
[Van den Eijnden 1983] Van den Eijnden, D.H.; Winterwerp, H.; Smeeman, P.; Schiphorst, W.E.C.M. Novikoff ascites tumor cells contain N-acetyllactosaminide beta 1-3 and beta 1-6 N-acetylglucosaminyltransferase activity (1983), J. Biol. Chem., 258, 3435-3437.
[Zielenski 1983] Zielenski, J.; Koscielak, J. The occurrence of two novel N-acetylglucosaminyltransferase activities in human serum (1983), FEBS Lett., 158, 164-168.
[Hosomi 1984] Hosomi, O.; Takeya, A.; Kogure, T. Human serum contains N-acetyllactosamine: beta 1-3 N-acetylglucosaminyltransferase activity (1984), J. Biochem., 95, 1655-1659.
[Holmes 1988] Holmes, E.H. Characterization of a beta 1-->3-N-acetylglucosaminyltransferase associated with synthesis of type 1 and type 2 lacto-series tumor-associated antigens from the human colonic adenocarcinoma cell line SW403 (1988), Arch. Biochem. Biophys., 260, 461-468.
[van den Eijnden 1988] van den Eijnden, D.H.; Koenderman, A.H.L.; Schiphorst, W.E.C.M. Biosynthesis of blood group i-active polylactosaminoglycans. Partial purification and properties of an UDP-GlcNAc:N-acetyllactosaminide beta 1-->3-N-acetylglucosaminyltransferase from Novikoff tumor cell ascites fluid (1988), J. Biol. Chem., 263, 12461-12471.
[Kawashima 1993] Kawashima, H.; Yamamoto, K.; Osawa, T.; Irimura, T. Purification and characterization of UDP-GlcNAc:Galbeta 1-4Glc(NAc)beta-1,3-N-acetylglucosaminyltransferase (poly-N-acetyllactosamine extension enzyme) from calf serum (1993), J. Biol. Chem., 268, 27118-27126.
[McAuliffe 1999] McAuliffe, J.C.; Ujita, M.; Fukuda, M.; Hindsgaul, O. Synthesis of selectively radiolabeled hexasaccharides for the determination of enzymatic regioselectivity (1999), Glycoconjugate J., 16, 767-772.
[Fukuzumi 2001] Fukuzumi, M.; Maruyama, S.; Sano, M.; Fukui, S. Comparison of the expression of cell surface poly-N-acetyllactosamine-type oligosaccharides in PC12 cells with those in its variant PC12D (2001), Glycobiology, 11, 481-494.
[Kataoka 2002] Kataoka, K.; Huh, N.h. A novel beta1,3-N-acetylglucosaminyltransferase involved in invasion of cancer cells as assayed in vitro (2002), Biochem. Biophys. Res. Commun., 294, 843-848.
[Sasaki 1997] Sasaki, K.; Kurata-Miura, K.; Ujita, M.; Angata, K.; Nakagawa, S.; Sekine, S.; Nishi, T.; Fukuda, M. Expression cloning of cDNA encoding a human beta-1,3-N-acetylglucosaminyltransferase that is essential for poly-N-acetyllactosamine synthesis (1997), Proc. Natl. Acad. Sci. USA, 94, 14294-14299.
[Salo 2002] Salo, H.; Aitio, O.; Ilves, K.; Bencomo, E.; Toivonen, S.; Penttilä, L.; Niemelä, R.; Salminen, H.; Grabenhorst, E.; Renkonen, R.; Renkonen, O. Several polylactosamine-modifying glycosyltransferases also use internal GalNAcbeta1-4GlcNAc units of synthetic saccharides as acceptors (2002), Glycobiology, 12, 217-228.
[Seko 2004] Seko, A.; Yamashita, K. beta1,3-N-Acetylglucosaminyltransferase-7 (beta3Gn-T7) acts efficiently on keratan sulfate-related glycans (2004), FEBS Lett., 556, 216-220.
[Lee 2009] Lee, P.L.; Kohler, J.J.; Pfeffer, S.R. Association of beta-1,3-N-acetylglucosaminyltransferase 1 and beta-1,4-galactosyltransferase 1, trans-Golgi enzymes involved in coupled poly-N-acetyllactosamine synthesis (2009), Glycobiology, 19, 655-664.
[Bao 2009] Bao, X.; Kobayashi, M.; Hatakeyama, S.; Angata, K.; Gullberg, D.; Nakayama, J.; Fukuda, M.; Fukuda, M. Tumor suppressor function of laminin-binding alpha-dystroglycan requires a distinct beta3-N-acetylglucosaminyltransferase (2009), Proc. Natl. Acad. Sci. USA, 106, 12109-12114.
[Gao 2018] Gao, L.; Zhang, H.; Zhang, B.; Zhu, J.; Chen, C.; Liu, W. B3GNT3 overexpression is associated with unfavourable survival in non-small cell lung cancer (2018), J. Clin. Pathol., 71, 642-647 .